Pathway figure: Wnt/Beta-catenin signaling pathway
Paper: Regulation of Wnt Signaling through Ubiquitination and Deubiquitination in Cancers. Hong-Beom Park, et al. Int J Mol Sci. 2020 Jun;21(11):3904. PMC7311976, F1
Automatic matches of the figure's words to Homo sapiens gene names (unchecked): LRP6, LRP5, CTNNB1, APC, RNF43, ZNRF3, PORCN, TLE1
Automatic matches of the figure's words to Mus musculus gene names (unchecked): Lrp6, Lrp5, Ctnnb1, Apc, Rnf43, Znrf3, Porcn, Tle1

Caption: Overview of the Wnt/β-catenin signaling pathway. Without Wnt protein, β-catenin is phosphorylated by a destruction complex including Axin, CK1, GSK3, and APC. Phosphorylated β-catenin is ubiquitinated by β-Tcrp E3 ligase and is degraded by the 26S proteasome. Decreased translocation of β-catenin into the nucleus inhibits the expression of Wnt target genes. With Wnt protein, a destruction complex binds to activated Wnt receptor, resulting in inhibition of phosphorylation and ubiquitination of β-catenin, and subsequent translocation of β-catenin into the nucleus. Binding of β-catenin to TCF induces the expression of the Wnt target genes.
